EC 5.3.2.5: 2,3-diketo-5-methylthiopentyl-1-phosphate enolase (BRENDA)
Reaction: 5-(methylthio)-2,3-dioxopentyl phosphate = 2-hydroxy-5-(methylthio)-3-oxopent-1-enyl phosphate
Class: Isomerases > Intramolecular oxidoreductases > Interconverting keto- and enol-groups
Synonyms: 2,3-diketo-5-methylthiopentane 1-phosphate enolase, DK-MTP 1-P enolase, DK-MTP-1-P enolase, DKMTP-1-P enolase, DKMTP-1P enolase, MtnBD, MtnW, ribulose-1,5-bisphosphate carboxylase/oxygenase-like protein, RLP, RuBisCO-like protein, YkrW
BRENDA pathways: methionine metabolism
KEGG pathways: Cysteine and methionine metabolism
MetaCyc pathways: S-methyl-5-thio-alpha-D-ribose 1-phosphate degradation I

Myers, R.W.; Wray, J.W.; Fish, S.; Abeles, R.H. Purification and characterization of an enzyme involved in oxidative carbon-carbon bond cleavage reactions in the methionine salvage pathway of Klebsiella pneumoniae (1993), J. Biol. Chem., 268, 24785-24791.
Organisms: Klebsiella pneumoniae, Klebsiella pneumoniae CG253
Natural substrates and products: 2,3-diketo-1-phosphohexane -> 2-hydroxy-3-keto-l-phospho-l-hexene (an alternate substrate for the methionine salvage pathway) [Klebsiella pneumoniae]
Substrates and products: 2,3-diketo-1-phosphohexane -> 2-hydroxy-3-keto-l-phospho-l-hexene (an analogue to 2,3-diketo-5-methylthio-1-phosphopentane; product: a chromophoric intermediate compound, product determination by NMR analysis) [Klebsiella pneumoniae]; 2,3-diketo-l-phospho-5-thiomethylpentane -> ? [Klebsiella pneumoniae]
Metals and ions: Mg2+ (required) [Klebsiella pneumoniae]
Inhibitors (-): no inhibition by phosphate [Klebsiella pneumoniae]
Specific activity: overall pathway activity, purified enzyme, pH 7.5, 30°C [Klebsiella pneumoniae]
Function: metabolism (Klebsiella pneumoniae converts 2,3-diketo-5-methylthio-l-phosphopentane to formate, 2-keto-4-methylthiobutyrate, and 3-methylthiopropionate. 2,3-diketo-1-phosphohexane, the desthio analogue of the naturally occurring diketone, can serve as alternate substrate in the methionine salvage pathway) [Klebsiella pneumoniae]
Subunits: monomer (1 * 28300, SDS-PAGE) [Klebsiella pneumoniae]
Molecular weight: 25500 Da (gel filtration) [Klebsiella pneumoniae]; 28300 Da (1 * 28300, SDS-PAGE) [Klebsiella pneumoniae]
pH optimum: 7.5 (assay at) [Klebsiella pneumoniae]
Temperature optimum: 30 °C (assay at) [Klebsiella pneumoniae]
Cloning: overexpression in Klebsiella pneumoniae strain CG253 leading to 5-6fold increased activity compared to the parent strain [Klebsiella pneumoniae]
Purification: native enzyme by fractionation with help of protamine suzlfate, ammonium sulfate, and P-60, followed by anion exchange and hydrophobic interaction chromatography [Klebsiella pneumoniae]

Imker, H.J.; Fedorov, A.A.; Fedorov, E.V.; Almo, S.C.; Gerlt, J.A. Mechanistic diversity in the RuBisCO superfamily: the enolase in the methionine salvage pathway in Geobacillus kaustophilus (2007), Biochemistry, 46, 4077-4089.
Organisms: Bacillus subtilis, Bacillus subtilis 168, Geobacillus kaustophilus
Protein: mtnW (Q5L1E2) [Geobacillus kaustophilus]
Reaction and mechanism: 5-(methylsulfanyl)-2,3-dioxopentyl phosphate = 2-hydroxy-5-(methylsulfanyl)-3-oxopent-1-enyl phosphate (structure-function relationship and reaction mechanism, overview) [Bacillus subtilis, Geobacillus kaustophilus]
Natural substrates and products: 5-(methylthio)-2,3-dioxopentyl phosphate -> 2-hydroxy-5-(methylthio)-3-oxopent-1-enyl phosphate [Bacillus subtilis, Geobacillus kaustophilus, Bacillus subtilis 168]; the enzyme catalyzes the tautomerization of 2,3-diketo-5-methylthiopentane 1-phosphate in the methionine salvage pathway in which 5-methylthio-D-ribose derived from 5'-methylthioadenosine is converted to methionine. The reaction is accomplished by abstraction of the 1-proS proton from C1 of the DK-MTP 1-P substrate to form the tautomerized product, a conjugated enol. Stabilization of an enolate anion intermediate by coordination to an active site Mg2+. Structure-function relationships, overview. The enolase from Geobacillus kaustophilus catalyzes stereospecific abstraction of the 1-proS proton of the DK-MTP 1-P substrate [Bacillus subtilis, Geobacillus kaustophilus, Bacillus subtilis 168]
Metals and ions: Mg2+ (active site Mg2+, required) [Bacillus subtilis, Geobacillus kaustophilus]
Function: evolution (the enzyme belongs to the RuBisCO superfamily. The functionally divergent Geobacillus kaustophilus member of the RuBisCO superfamily uses the same structural strategy as RuBisCO for stabilizing the enolate anion intermediate, i.e., coordination to an essential Mg2+, but the proton abstraction is catalyzed by a different general base) [Bacillus subtilis, Geobacillus kaustophilus]; metabolism (the enzyme is involved in the methionine salvage pathway. It is a heterofunctional homologue of RuBisCO catalyzing the tautomerization of 2,3-diketo-5-methylthiopentane 1-phosphate in the methionine salvage pathway in which 5-methylthio-D-ribose derived from 5'-methylthioadenosine is converted to methionine) [Bacillus subtilis, Geobacillus kaustophilus]; structure-function relationship, the active site KDDE motif with the carboxylated Lys173 as well as two carboxylate ligands Asp175 and Glu176 are essential for Mg2+ stabilization and also for stabilizing the enediolate intermediate, the carbamate group of the carboxylated Lys173 is the third ligand for the essential Mg2+ as well as the general base Lys98 that initiates the reaction by abstraction of the proton from the substrate [Bacillus subtilis, Geobacillus kaustophilus]
Variants: K147A (site-directed mutagenesis, the mutant requires a 10fold greater concentration of protein for enolization of the natural substrate, reduced activity compared to the wild-type enzyme) [Geobacillus kaustophilus]; K173A (site-directed mutagenesis, the mutant is able to catalyze enolization at approximately the same rate as the wild-type enzyme) [Geobacillus kaustophilus]; K98A (site-directed mutagenesis, the mutant is unable to catalyze the enolase reaction) [Geobacillus kaustophilus]
Subunits: dimer [Bacillus subtilis]; dimer (structure modeling, overview) [Geobacillus kaustophilus]
Crystal structure: activated wild-type enolase, carboxylated on Lys173, with Mg2+ alone, or Mg2+, and HCO3-, or Mg2+ and substrate 2,3-diketohexane 1-phosphate, and of the selenomethionine-substituted enzyme variant, hanging drop method, 10-15 mg/ml protein in 20 mM Tris-HCl, pH 7.9, 100 mM NaCl, and 5-10 mM MgCl2, 100 mM NaCl, and 1-5 mM NaHCO3, mixed with 24% PEG 3350, 0.1 M Tris-HCl, pH 8.5, and 0.2 M ammonium acetate as precipitant for the crystals of wild-type enzyme with Mg2+, or 25% PEG 3350, 0.1 M HEPES, pH 7.5, and 0.2 M ammonium acetate as precipitant for the other crystal variants, room temperature, 6 days, X-ray diffraction structure determination and analysis at 1.7 A resolution, molecular replacement [Geobacillus kaustophilus]
Cloning: expression of His-tagged enzyme in Escherichia coli strain BL21(DE3) [Bacillus subtilis]; expression of wild-type and mutant enzymes in Escherichia coli strain BL21(DE3) [Geobacillus kaustophilus]
Purification: recombinant His-tagged enzyme from Escherichia coli strain BL21(DE3) by nickel affinity chromatography [Bacillus subtilis]; recombinant wild-type and mutant enzymes from Escherichia coli strain BL21(DE3) by two different steps of anion exchange chromatography and ultrafiltration [Geobacillus kaustophilus]
Names used: 2,3-diketo-5-methylthiopentane 1-phosphate enolase [Bacillus subtilis, Geobacillus kaustophilus]; DK-MTP 1-P enolase [Bacillus subtilis, Geobacillus kaustophilus]

Ashida, H.; Saito, Y.; Nakano, T.; Tandeau de Marsac, N.; Sekowska, A.; Danchin, A.; Yokota, A. RuBisCO-like proteins as the enolase enzyme in the methionine salvage pathway: functional and evolutionary relationships between RuBisCO-like proteins and photosynthetic RuBisCO (2008), J. Exp. Bot., 59, 1543-1554.
Organisms: Bacillus subtilis, Geobacillus kaustophilus, Microcystis aeruginosa, Rhodopseudomonas palustris, Rhodospirillum rubrum
Reaction and mechanism: 5-(methylsulfanyl)-2,3-dioxopentyl phosphate = 2-hydroxy-5-(methylsulfanyl)-3-oxopent-1-enyl phosphate (reaction mechanism, overview) [Bacillus subtilis, Rhodopseudomonas palustris, Rhodospirillum rubrum, Microcystis aeruginosa, Geobacillus kaustophilus]
Natural substrates and products: 5-(methylthio)-2,3-dioxopentyl phosphate -> 2-hydroxy-5-(methylthio)-3-oxopent-1-enyl phosphate [Bacillus subtilis, Rhodopseudomonas palustris, Rhodospirillum rubrum, Microcystis aeruginosa, Geobacillus kaustophilus]
Metals and ions: Mg2+ (required) [Bacillus subtilis, Rhodopseudomonas palustris, Rhodospirillum rubrum, Microcystis aeruginosa, Geobacillus kaustophilus]
Function: evolution (the Bacillus subtilis enzyme belongs to the RLPalpha-1 enzyme group, functional and evolutionary relationships between Bacillus subtilis RLP of the methionine salvage pathway, other RLPs, and photosynthetic RuBisCO, overview) [Bacillus subtilis]; evolution (the Geobacillus kaustophilis enzyme belongs to the RLPalpha-1 enzyme group, functional and evolutionary relationships between Bacillus subtilis RLP of the methionine salvage pathway, other RLPs, and photosynthetic RuBisCO, overview) [Geobacillus kaustophilus]; evolution (the Microcystis aeruginosa enzyme belongs to the RLPalpha-1 enzyme group, functional and evolutionary relationships between Bacillus subtilis RLP of the methionine salvage pathway, other RLPs, and photosynthetic RuBisCO, overview) [Microcystis aeruginosa]; evolution (the Rhodopseudomonas palustris enzyme belongs to the RLPalpha-1 enzyme group, functional and evolutionary relationships between Bacillus subtilis RLP of the methionine salvage pathway, other RLPs, and photosynthetic RuBisCO, overview) [Rhodopseudomonas palustris]; evolution (the Rhodospirillum rubrum enzyme belongs to the RLPalpha-1 enzyme group, functional and evolutionary relationships between Bacillus subtilis RLP of the methionine salvage pathway, other RLPs, and photosynthetic RuBisCO, overview) [Rhodospirillum rubrum]; metabolism (Bacillus subtilis RLP is involved in the methionine salvage pathway, overview) [Bacillus subtilis]; metabolism (Geobacillus kaustophilis RLP is involved in the methionine salvage pathway, overview) [Geobacillus kaustophilus]; metabolism (Microcystis aeruginosa RLP is involved in the methionine salvage pathway, overview) [Microcystis aeruginosa]; metabolism (Rhodopseudomonas palustris RLP is involved in the methionine salvage pathway, it utilizes the methionine salvage pathway because it can grow using 5-methyladenosine as the sole source of sulfur, although the reaction step of DK-MTP-1-P enolase may be catalysed by a photosynthetic form II RuBisCO and not by RLPs, overview) [Rhodopseudomonas palustris]; metabolism (Rhodospirillum rubrum RLP is involved in the methionine salvage pathway, it utilizes the methionine salvage pathway because it can grow using 5-methyladenosine as the sole source of sulfur, although the reaction step of DK-MTP-1-P enolase may be catalysed by a photosynthetic form II RuBisCO and not by RLPs, overview) [Rhodospirillum rubrum]; conserved residues Asn123, Lys175, Lys201, Asp203, and His204 are essential for the enolization reaction of DK-MTP-1-P enolase [Rhodopseudomonas palustris, Rhodospirillum rubrum]; conserved residues Lys123, Lys175, Lys201, Asp203, and Glu204 that are essential for the enolization reaction of DK-MTP-1-P enolase [Bacillus subtilis, Microcystis aeruginosa, Geobacillus kaustophilus]; physiological function (Bacillus subtilis RLP catalyses an analogous reaction to photosynthetic RuBisCO since its substrate resembles the structure of RuBP, rationalizing the tight linkage between RLPs and RuBisCO. But Bacillus subtilis RLP functions as an enzyme in a different metabolic pathway from that of RuBisCO, overview) [Bacillus subtilis]
Cloning: Bacillus subtilis RLPalpha-1 sequence determination and analysis, and phylogenetic analysis [Bacillus subtilis]; Geobacillus kaustophilis RLPalpha-1 sequence determination and analysis, and phylogenetic analysis [Geobacillus kaustophilus]; Microcystis aeruginosa RLPalpha-1 sequence determination and analysis, and phylogenetic analysis [Microcystis aeruginosa]; Rhodopseudomonas palustris RLPalpha-1 sequence determination and analysis, and phylogenetic analysis [Rhodopseudomonas palustris]; Rhodospirillum rubrum RLPalpha-1 sequence determination and analysis, and phylogenetic analysis [Rhodospirillum rubrum]
Names used: DK-MTP-1-P enolase [Bacillus subtilis, Rhodopseudomonas palustris, Rhodospirillum rubrum, Microcystis aeruginosa, Geobacillus kaustophilus]; RLP [Bacillus subtilis, Rhodopseudomonas palustris, Rhodospirillum rubrum, Microcystis aeruginosa, Geobacillus kaustophilus]; RuBisCO-like protein [Bacillus subtilis, Rhodopseudomonas palustris, Rhodospirillum rubrum, Microcystis aeruginosa, Geobacillus kaustophilus]

Tamura, H.; Saito, Y.; Ashida, H.; Kai, Y.; Inoue, T.; Yokota, A.; Matsumura, H. Structure of the apo decarbamylated form of 2,3-diketo-5-methylthiopentyl-1-phosphate enolase from Bacillus subtilis (2009), Acta Crystallogr. Sect. D, 65, 942-951.
Organisms: Bacillus subtilis
Function: physiological function (2,3-diketo-5-methylthiopentyl-1-phosphate enolase is a RuBisCO-like protein, that catalyzes the enolization of 2,3-diketo-5-methylthiopentyl-1-phosphate)
Subunits: dimer (the active site is located at the open end of a C-terminal (beta/alpha)8-barrel, induced fit of Lys150 to the active site upon substrate binding); structure of the apo decarbamylated enzyme E form, computational structure analysis and modeling, structure comparison, overview. In the E form of DK-MTP-1P enolase the loop at 299-311, equivalent to loop-6 in RuBisCO, is in a closed conformation and the loop at 37-46, equivalent to the 60s loop, is positioned about 15 A away from the active site
Cloning: overexpression in Escherichia coli
Purification: recombinant enzyme from Escherichia coli
Names used: DKMTP-1P enolase

Ashida, H.; Saito, Y.; Kojima, C.; Ogasawara, N.; Yokota, A. A functional link between RuBisCo-like protein of Bacillus and photosynthetic RuBisCo (2003), Science, 302, 286-290.
Organisms: Bacillus subtilis
Natural substrates and products: 5-(methylthio)-2,3-dioxopentyl phosphate -> 2-hydroxy-5-(methylthio)-3-oxopent-1-enyl phosphate; RLP has no RuBP-carboxylating activity, RLP catalyzes the DK-MTP-1-P enolase reaction and not the enolase/phosphatase reaction
Metals and ions: Mg2+ (required)
Function: evolution (phylogenetic tree of RuBisCO and RLPs, overview. The RLP of Bacillus subtilis includes both those amino acid residues of RuBisCO that are responsible for binding the phosphate on C1 of RuBP and those required for activation by CO2. However, the residues of RuBisCO that are responsible for binding the other phosphate group of RuBP and the residues of loop 6, which are essential for RuBisCO activity are replaced by different amino acids in RLP); malfunction (a growth-defective mutant, in which the gene for this RLP is disrupted, is rescued by the gene for RuBisCO from the photosynthetic bacterium Rhodospirillum rubrum, the photosynthetic RuBisCO from Rhodospirillum rubrum retains the ability to function in the methionine salvage pathway in Bacillus subtilis); metabolism (the RuBisCO-like protein catalyzes the 2,3-diketo-5-methylthiopentyl-1-phosphate enolase reaction in the methionine salvage pathway)
Variants: a growth-defective mutant, in which the gene for the RLP is disrupted, is rescued by the gene for RuBisCO from the photosynthetic bacterium Rhodospirillum rubrum
pH optimum: 7.5 (assay at)
Temperature optimum: 25 °C (assay at)
Names used: RLP; RuBisCO-like protein

Nakano, T.; Ashida, H.; Mizohata, E.; Matsumura, H.; Yokota, A. An evolutionally conserved Lys122 is essential for function in Rhodospirillum rubrum bona fide RuBisCO and Bacillus subtilis RuBisCO-like protein (2010), Biochem. Biophys. Res. Commun., 392, 212-216.
Organisms: Bacillus subtilis
Substrates and products: 5-(methylthio)-2,3-dioxopentyl 1-phosphate -> 2-hydroxy-3-oxo-5-methylthiopentenyl 1-phosphate
KM: 0.012 mM for 5-(methylthio)-2,3-dioxopentyl 1-phosphate (wild type enzyme, in 50 mM Tris-HCl (pH 8.2), 1 mM MgCl2, at 25°C); 0.013 mM for 5-(methylthio)-2,3-dioxopentyl 1-phosphate (mutant enzyme K122R, in 50 mM Tris-HCl (pH 8.2), 1 mM MgCl2, at 25°C)
kcat: 56 s-1 for 5-(methylthio)-2,3-dioxopentyl 1-phosphate (mutant enzyme K122R, in 50 mM Tris-HCl (pH 8.2), 1 mM MgCl2, at 25°C); 83 s-1 for 5-(methylthio)-2,3-dioxopentyl 1-phosphate (wild type enzyme, in 50 mM Tris-HCl (pH 8.2), 1 mM MgCl2, at 25°C)
kcat/KM: 4400 mM-1 s-1 for 5-(methylthio)-2,3-dioxopentyl 1-phosphate (mutant enzyme K122R, in 50 mM Tris-HCl (pH 8.2), 1 mM MgCl2, at 25°C); 7100 mM-1 s-1 for 5-(methylthio)-2,3-dioxopentyl 1-phosphate (wild type enzyme, in 50 mM Tris-HCl (pH 8.2), 1 mM MgCl2, at 25°C)
Variants: K122E (the mutant fails to form a catalytic dimer and does not show any DK-MTP-1-P enolase activity); K122M (the mutant fails to form a catalytic dimer and does not show any DK-MTP-1-P enolase activity); K122R (the mutant has specific activity of 32% less than that of the wild type enzyme and a lower thermal stability than the wild type enzyme)
Subunits: dimer
Thermal stability: 40 °C (the wild type enzyme shows no decline in activity after incubation at 40°C, and retains about 80% of its original activity after incubation at 45°C)
Cloning: expressed in Escherichia coli BL21 (DE3) pLysS cells
Purification: His-Bind resin column chromatography and Superose 6 gel filtration
Names used: DK-MTP-1-P enolase; ribulose-1,5-bisphosphate carboxylase/oxygenase-like protein; RLP; RuBisCO-like protein

Singh, J.; Tabita, F. Roles of RubisCO and the RubisCO-like protein in 5-methylthioadenosine metabolism in the nonsulfur purple bacterium Rhodospirillum rubrum (2010), J. Bacteriol., 192, 1324-1331.
Organisms: Rhodospirillum rubrum, Rhodospirillum rubrum Str-2
Protein: a spontaneous streptomycin-resistant derivative of strain S1, gene rlpA [Rhodospirillum rubrum, Rhodospirillum rubrum Str-2]
Natural substrates and products: 5-(methylthio)-2,3-dioxopentyl phosphate -> 2-hydroxy-5-(methylthio)-3-oxopent-1-enyl phosphate (Rhodospirillum rubrum Form II RubisCO) [Rhodospirillum rubrum, Rhodospirillum rubrum Str-2]; 5-methylthioribulose 1-phosphate => 1-thiomethyl-D-xylulose 5-phosphate + 1-thiomethyl-D-ribulose 5-phosphate (Rhodospirillum rubrum RLP) [Rhodospirillum rubrum, Rhodospirillum rubrum Str-2]; the form II RubisCO enzyme from the nonsulfur purple bacterium Rhodospirillum rubrum is also able to function as an enolase in vivo as part of an methionine salvage pathway, but only under anaerobic conditions [Rhodospirillum rubrum, Rhodospirillum rubrum Str-2]
Function: evolution (the enzyme belongs to the RubisCO-like protein, RLP, family of proteins. Unlike Bacillus subtilis RLP, Rodospirillum rubrum RLP does not catalyze the enolization of 2,3-diketo-5-methylthiopentyl-1-phosphate. Instead, under aerobic growth conditions, R. rubrum RLP employs another intermediate of the MSP, 5-methylthioribulose-1-phosphate, as a substrate, resulting in the formation of different products) [Rhodospirillum rubrum]; malfunction (the rlpA disruption strain of Rhodospirillum rubrum was incapable of using 5-methylthioadenosine as the sole sulfur source under aerobic growth conditions) [Rhodospirillum rubrum]; malfunction (the RLP disruption strain of Rhodospirillum rubrum is incapable of 5-methylthioadenosine-dependent growth under aerobic growth conditions. The rlpA disruption strain of Rhodospirillum rubrum is incapable of using 5-methylthioadenosine as the sole sulfur source under aerobic growth conditions) [Rhodospirillum rubrum]; physiological function (RLP is required for metabolizing 5-methylthioadenosine) [Rhodospirillum rubrum]; physiological function (RubisCO-like protein, RLP, is required for metabolizing 5-methylthioadenosine.the form II RubisCO enzyme from the nonsulfur purple bacterium Rhodospirillum rubrum is also able to function as an enolase in vivo as part of an methionine salvage pathway, but only under anaerobic conditions) [Rhodospirillum rubrum]
Variants: I19A (a form II RubisCO RLP disruption mutant strain) [Rhodospirillum rubrum]
Cloning: gene rlpA, form II RubisCO-like protein, cloning and expression in Escherichia coli strain DH5alpha [Rhodospirillum rubrum]
Names used: RLP [Rhodospirillum rubrum]; RuBisCO-like protein [Rhodospirillum rubrum]

Carre-Mlouka, A.; Mejean, A.; Quillardet, P.; Ashida, H.; Saito, Y.; Yokota, A.; Callebaut, I.; Sekowska, A.; Dittmann, E.; Bouchier, C.; de Marsac, N.T. A new rubisco-like protein coexists with a photosynthetic rubisco in the planktonic cyanobacteria Microcystis (2006), J. Biol. Chem., 281, 24462-24471.
Organisms: Microcystis aeruginosa
Protein: planktonic organism
Natural substrates and products: 5-methylthio-2,3-dioxo-pentyl phosphate -> 2-hydroxy-5-methylthio-3-oxopentenyl phosphate (purified recombinant rubisco-like protein RbcLIV, overexpressed in Escherichia coli cells, does not display CO2 fixation activity but catalyzes enolization of 2,3-diketo-5-methylthiopentyl-1-phosphate)
Metals and ions: Mg2+ (required)
Function: evolution (members of the form IV subfamily, Rubisco-like proteins or RLPs, do not display Rubisco activity, but the two eubacterial members of this family play a role in sulfur metabolism. Discovery of the coexistence of RbcLI and RbcLIV in cyanobacteria, the ancestors of chloroplasts, enlightens episodes of the chaotic evolutionary history of the Rubiscos, a protein family of major importance for life on earth); the rbcLIV gene rescues a Bacillus subtilis MtnW-deficient mutant
Subunits: dimer (RbcLIV secondary structure analysis, spectroscopic analysis, and three-dimensional structure modeling, overview)
pH optimum: 8 (assay at)
Temperature optimum: 37 °C (assay at)
Cloning: gene rbcLIV, DNA and amino acid sequence determination and analysis, sequence comparisons and phylogenetic analysis, cloning in Escherichia coli strain JM109, expression in Escherichia coli strain BL21
Names used: RuBisCO-like protein

Ashida, H.; Danchin, A.; Yokota, A. Was photosynthetic RuBisCO recruited by acquisitive evolution from RuBisCO-like proteins involved in sulfur metabolism? (2005), Res. Microbiol., 156, 611-618.
Organisms: Bacillus subtilis
Natural substrates and products: 5-(methylthio)-2,3-dioxopentyl phosphate -> 2-hydroxy-5-(methylthio)-3-oxopent-1-enyl phosphate
Function: evolution (functional and evolutionary links between Bacillus subtilis RLP and photosynthetic RuBisCO, photosynthetic RuBisCOs evolved from RLPs, phylogenetic tree, Bacillus subtilis RLP belongs to form IV, overview); metabolism (the RLP of Bacillus subtilis is the 2,3-diketo-5-methylthiopentyl-1-phosphate enolase in the methionine salvage pathway, overview); physiological function (functional and evolutionary links between Bacillus subtilis RLP and photosynthetic RuBisCO, overview)
Names used: DK-MTP-1-P enolase; RLP; RuBisCO-like protein

Warlick, B.P.; Imker, H.J.; Sriram, J.; Tabita, F.R.; Gerlt, J.A. Mechanistic diversity in the RuBisCO superfamily: RuBisCO from Rhodospirillum rubrum is not promiscuous for reactions catalyzed by RuBisCO-like proteins (2012), Biochemistry, 51, 9470-9479.
Organisms: Geobacillus kaustophilus, no activity in Rhodospirillum rubrum
Natural substrates and products: 5-(methylthio)-2,3-dioxopentyl phosphate <=> 2-hydroxy-5-(methylthio)-3-oxopent-1-enyl phosphate [Geobacillus kaustophilus]
Names used: 2,3-diketo-5-methylthiopentane 1-phosphate enolase [Geobacillus kaustophilus]; DK-MTP 1-P enolase [Geobacillus kaustophilus]; RLP [Geobacillus kaustophilus]; RuBisCO-like protein [Geobacillus kaustophilus]

Nakano, T.; Ohki, I.; Yokota, A.; Ashida, H. MtnBD is a multifunctional fusion enzyme in the methionine salvage pathway of Tetrahymena thermophila (2013), PLoS ONE, 8, e67385.
Organisms: Tetrahymena thermophila
Natural substrates and products: 5-(methylthio)-2,3-dioxopentyl phosphate -> 2-hydroxy-5-(methylthio)-3-oxopent-1-enyl phosphate
Names used: DKMTP-1-P enolase; MtnBD; MtnW